Category: gem
Organism: Homo sapiens
Source: Ramilowski location, location

Members (8):
DDX20, GEMIN2, GEMIN4, GEMIN5, GEMIN6, GEMIN7, GEMIN8, SMN1